large subunit ribosomal protein L22e
KEGG ortholog K02891
Symbol: RP-L22e, RPL22

## Pathways
* Ribosome (map03010)
* Coronavirus disease - COVID-19 (map05171)

## Functional classification
* KEGG Orthology (KO) > Brite Hierarchies > Protein families: genetic information processing > Ribosome
* Ribosome > Ribosomal proteins > Eukaryotes > Large subunit
* Ribosomal proteins [br01610.html] > Ribosomal proteins in prokaryotes and eukaryotes

## Genes in model organisms
* Homo sapiens (human): RPL22L1, RPL22
* Mus musculus (house mouse): Rpl22, Rpl22l1
* Drosophila melanogaster (fruit fly): RpL22, RpL22-like
* Caenorhabditis elegans (nematode): rpl-22
* Saccharomyces cerevisiae (budding yeast): RPL22B, RPL22A
* Arabidopsis thaliana (thale cress): AT1G02830, AT3G05560, AT5G27770
* Rattus norvegicus (rat): Rpl22-ps2, Rpl22l4, Rpl22l1, Rpl22l2, Rpl22l3, Rpl22
* Danio rerio (zebrafish): rpl22, rpl22l1
* Schizosaccharomyces pombe (fission yeast): rpl22
* Oryza sativa japonica (Japanese rice): 4332802, 4344261

## Cross-references
* GO: 0022625

## References
* Kearse MG et al. Expression of ribosomal protein L22e family members in Drosophila melanogaster: rpL22-like is differentially expressed and alternatively spliced. Nucleic Acids Res 39:2701-16 (2011) doi:10.1093/nar/gkq1218
